UBXN2B (Homo sapiens): relations recorded in PhosphoSitePlus

UBXN2B has its phosphorylation controlled by CDK1 [PMID 18669648, 20875789, 21712546, 23312004, 23749302, 24719451 and 2 more].